anthrax toxin
Homo sapiens, Comparative Toxicogenomics Database, MeSH C030325

Effects on cell and tissue processes:
- anthrax toxin results in increased cell death, in Lung, Epithelial Cells (PMID 16278807)
- anthrax toxin results in increased cell death, in Microvessels, Endothelial Cells (PMID 16278807)
